Possible Homo sapiens genes, matched automatically to the figure's text: ALOX15, ALOX5, EPHX2, CYP2B6, SLCO6A1, GSTK1, GSTA1, GSTA2, GSTA3, GSTA4, GSTA5, GSTM1, GSTM2, GSTM3, GSTM4, GSTM5, GSTO1, GSTO2, GSTP1, GSTT1, GSTT2, GSTZ1, GSTT2B

Caption: (A) Metabolic pathway of DHA to 17-oxo-DHA, resolvins, and protectins. (B) Structures of photoaffinity-click (pac-)probes based on DHA (1) and 17-HDHA (2). The synthetic strategy included the use of soybean lipoxygenase (sLOX) to introduce the hydroxyl and the use of Wittig reactions to join building blocks 6, 8, and 9. COX, cyclooxygenase; DHA, docosahexaenoic acid; GST, glutathione S-transferase; HDHA, hydroxydocosahexaenoic acid; LOX, lipoxygenase; P450, cytochrome P450; sHE, soluble epoxide hydrolase.
Paper: Comparative Photoaffinity Profiling of Omega-3 Signaling Lipid Probes Reveals Prostaglandin Reductase 1 as a Metabolic Hub in Human Macrophages. Berend Gagestein, et al. J Am Chem Soc. 2022 Oct 19;144(41):18938-18947. PMC9585591, SF1
Pathway figure: Oxidative Metabolism of DHA (1) and Synthetic Strategy of Photoaffinity Probes 4 and 5
